AL-10 compound
Homo sapiens, Comparative Toxicogenomics Database, MeSH C549106

AL-10 compound results in decreased metabolism of protein:
- ITGA5, ITGAV, ITGB1, ITGB4 (PMID 20112294)

Interactions in context:
- AL-10 compound results in decreased phosphorylation of and results in decreased activity of PTK2 protein (PMID 20112294)
